Pathway: eIF5A hypusination
Organism: Candida albicans (strain SC5314 / ATCC MYA-2876) (Yeast)

Class: Protein modification

Member: Deoxyhypusine hydroxylase, gene LIA1 (CAALFM_C207290WA), UniProt Q59Z14, EC 1.14.99.29
  [eIF5A protein]-deoxyhypusine + AH2 + O2 = [eIF5A protein]-hypusine + A + H2O [RHEA:14101]
  Cofactors: Fe(2+)
  Location: Cytoplasm. Nucleus
  Evidence for the pathway: by sequence model
